Curated chemical-gene interactions, Comparative Toxicogenomics Database
Organism: Sus scrofa

Effects on cell and tissue processes:
- the compound results in decreased P-type sodium:potassium-exchanging transporter activity, in Myometrium, Myocytes, Smooth Muscle, Cell Membrane (PMID 31195087)

Compound: polyhexamethyleneguanidine (MeSH C060540)
